Glyceryl behenate (NF)
KEGG drug D04350

Properties
  Formula: C69H134O6
  Exact mass: 1059.0180
  Mol weight: 1059.80

Efficacy
  Pharmaceutic aid (tablet and capsule lubricant)

Cross-references
  CAS: 18641-57-1
  PubChem: 47206258
  LigandBox: D04350
  NIKKAJI: J108.544A
